CCL22-CCR4 mediated recruitment of ARRB2 in T-cell chemotaxis (Human)
GO-CAM causal activity model. Organism: Homo sapiens.

Activities in causal order:
1. chemokine activity, enabled by CCL22 [author statement supported by traceable reference: PMID 10861057]
   input: CCR4 [PMID 33921794]
   occurs in: extracellular region [PMID 32179746]
   part of: cell chemotaxis [PMID 10861057]
   directly positively regulates (+) step 2 (CCR4 C-C chemokine receptor activity) [author statement supported by traceable reference: PMID 9743322]

2. C-C chemokine receptor activity, enabled by CCR4 [direct assay: PMID 9169480]
   input: ARRB2 [PMID 33921794]
   occurs in: plasma membrane (part of T cell) [PMID 7642634]
   part of: cell chemotaxis [PMID 7642634]
   directly positively regulates (+) step 3 (ARRB2 molecular adaptor activity) [direct assay: PMID 9169480]

3. molecular adaptor activity, enabled by ARRB2 [direct assay: PMID 22810587]
   occurs in: cytoplasm [PMID 15611106]
   part of: cell chemotaxis [PMID 15635042]

Gene products: ARRB2, CCL22, CCR4